Organism: multiple species (generic pathway)

Steps (the source gives no order; links and order are inferred where one step's product is used by another):

Step 1: State transition
Equation: Jak {active} → Pi + Jak
Compartment: cytoplasm
Enzyme or catalyst: PTP
Where:
  Jak: family of Homo sapiens JAK2, JAK3, JAK1; Bos taurus JAK2, JAK1, JAK3; Canis lupus familiaris JAK1; Danio rerio jak2a, jak1; Gallus gallus JAK1; Macaca mulatta JAK2, JAK1; Monodelphis domestica JAK2; Mus musculus Jak1, Jak2, Jak3; Pan troglodytes JAK1, JAK3, JAK2; Rattus norvegicus Jak2, Jak1
  PTP: family of Homo sapiens PTPRC; Gallus gallus PTPRC; Pan troglodytes PTPRC; Rattus norvegicus Ptprc
Followed by: step 2

Step 2: State transition
Equation: ATP + Jak → ADP + Jak {active}
Compartment: cytoplasm
Enzyme or catalyst: Jak
Negative regulators: SOCS
Where:
  SOCS: family of Homo sapiens SOCS1; Bos taurus SOCS1; Macaca mulatta SOCS1; Mus musculus Socs1; Pan troglodytes SOCS1; Rattus norvegicus Socs1
Followed by: step 1, step 4

Step 3: Heterodimer association
Equation: Cytokine + Cytokine Receptor [cytoplasm] → Complex (Cytokine Receptor/Cytokine) [cytoplasm]
Where:
  Complex (Cytokine Receptor/Cytokine) = complex of Cytokine, Cytokine Receptor
Followed by: step 4

Step 4: Heterodimer association
Equation: ATP + Jak {active} + Complex (Cytokine Receptor/Cytokine) → Complex (Cytokine Receptor/Cytokine/ Jak) + ADP
Compartment: cytoplasm
Where:
  Complex (Cytokine Receptor/Cytokine/ Jak) = complex of Jak {active}, Cytokine, Cytokine Receptor
Followed by: step 5

Step 5: Heterodimer association
Equation: STAT + Complex (Cytokine Receptor/Cytokine/ Jak) + 2 ATP → 2 ADP + Complex (Cytokine Receptor/Cytokine/ STAT/Jak)
Compartment: cytoplasm
Enzyme or catalyst: Serine kinase | Complex (Cytokine Receptor/Cytokine/ Jak)
Where:
  STAT: family of Homo sapiens STAT4, STAT3, STAT5B, STAT1, STAT5A, STAT6; Bos taurus STAT5B, STAT6, STAT3, STAT5A; Canis lupus familiaris STAT3, STAT5A, STAT6, STAT5B; Danio rerio stat3, stat1a, stat5a; Gallus gallus STAT3; Macaca mulatta STAT1, STAT5A, STAT3, STAT6, STAT4; Monodelphis domestica LOC100012174, LOC100011470, F7BYN4, STAT4; Mus musculus Stat5a, Stat3, Stat1, Stat2, Stat4, Stat5b, Stat6; Pan troglodytes STAT5A, STAT1, STAT3, STAT6; Rattus norvegicus Stat3, Stat5b
  Complex (Cytokine Receptor/Cytokine/ STAT/Jak) = complex of STAT {active}, Jak {active}, Cytokine, Cytokine Receptor
  Serine kinase: family of Homo sapiens MAPK14; Bos taurus MAPK14; Canis lupus familiaris MAPK14; Danio rerio mapk14b, mapk14a; Macaca mulatta MAPK14; Monodelphis domestica MAPK14; Mus musculus Mapk14; Pan troglodytes MAPK14; Rattus norvegicus Mapk14
Followed by: step 6

Step 6: Dissociation
Equation: Complex (Cytokine Receptor/Cytokine/ STAT/Jak) → Complex (Cytokine Receptor/Cytokine/ Jak) + STAT {active}
Compartment: cytoplasm
Followed by: step 7, step 5

Step 7: State transition
Equation: STAT {active} → 2 STAT {active}
Compartment: cytoplasm
Where:
  STAT {active} (as a complex) = complex of STAT {active}
Followed by: step 8

Step 8: Transport
Equation: 2 STAT {active} [cytoplasm] → 2 STAT {active} [nucleus]
Followed by: step 9, Gene transcription

Step 9: State transition
Equation: 2 STAT {active} → Pi + STAT
Compartment: nucleus
Enzyme or catalyst: PTP | PIAS
Where:
  PIAS: family of Homo sapiens PIAS1, PIAS2, PIAS3; Bos taurus PIAS3, PIAS1, PIAS2; Canis lupus familiaris PIAS1, RNF115, PIAS2; Gallus gallus PIAS1; Macaca mulatta PIAS1, PIAS2; Monodelphis domestica F7DDM9; Mus musculus Pias1, Pias3, Pias4, Pias2; Ornithorhynchus anatinus PIAS2, PIAS1; Pan troglodytes PIAS3, PIAS2, PIAS1; Rattus norvegicus Pias2, Pias4, Pias3, Pias1

Participating genes (15): JAK1, JAK2, JAK3, MAPK14, PIAS1, PIAS2, PIAS3, PTPRC, SOCS1, STAT1, STAT3, STAT4, STAT5A, STAT5B, STAT6

Pathway: JAK/STAT signaling pathway
PANTHER Pathway P00038

Outcomes:
- Gene transcription: activators (+): STAT {active}

The Jak-STAT pathway is activated by both cytokines and interferons. This pathways allows for rapid and direct transduction of an extracellular signal into the nucleus. Signal transducers and activators of transcription (STAT) are activated by the Janus (JAK) family of tyrosine kinases. Activated STATs then dimerize, translocate to the nucleus, and mediate expression of many various gene products.